EC 2.4.2.19: nicotinate-nucleotide diphosphorylase (carboxylating) (BRENDA) (part 1 of 2)
Reaction: beta-nicotinate D-ribonucleotide + diphosphate + CO2 = pyridine-2,3-dicarboxylate + 5-phospho-alpha-D-ribose 1-diphosphate
Class: Transferases > Glycosyltransferases > Pentosyltransferases
Synonyms: BNA6, general stress protein 70 , GSP70 , Hp-QAPRTase, hQPRTase, M6_Spy1061, NAD pyrophosphorylase, NadC, nicotinate mononucleotide pyrophosphorylase (carboxylating) (EC 2.4.2.19), nicotinate-nucleotide pyrophosphorylase (carboxylating), nicotinate-nucleotide:pyrophosphate phospho-alpha-D-ribosyltransferase (decarboxylating), pyrophosphorylase, nicotinate mononucleotide (carboxylating), QAPRTase, QPRT, QPRTase, QPRTase , QPT1, QPT2, quinolate phosphoribosyltransferase, quinolinate phosphoribosyl transferase, quinolinate phosphoribosyltransferase, quinolinate phosphoribosyltransferase (decarboxylating), quinolinate phosphoribosyltransferase 1, quinolinate phosphoribosyltransferase 2, quinolinate phosphoribosyltransferase [decarboxylating] , quinolinic acid phosphoribosyltransferase, quinolinic phosphoribosyltransferase, sp.NadC, TM1645, type II quinolic acid phosphoribosyltransferase, type II quinolinic acid phosphoribosyltransferase
BRENDA pathways: NAD metabolism
KEGG pathways: Nicotinate and nicotinamide metabolism
MetaCyc pathways: NAD biosynthesis from 2-amino-3-carboxymuconate semialdehyde; NAD de novo biosynthesis I; NAD de novo biosynthesis III; NAD de novo biosynthesis IV (anaerobic); nicotine biosynthesis; superpathway of nicotine biosynthesis

Packman, P.M.; Jacoby, W.B. Crystalline quinolinate phosphoribosyltransferase (1965), J. Biol. Chem., 240, PC4107-PC4108.
Organisms: Pseudomonas sp.
Substrates and products: pyridine-2,3-dicarboxylate + 5-phospho-alpha-D-ribose 1-diphosphate -> nicotinate D-ribonucleotide + diphosphate + CO2
Specific activity: 0.88 µmol/min/mg
Molecular weight: 178000 Da (calculation from sedimentation and ultracentrifugation data)

Gholson, R.K.; Ueda, I.; Ogasawara, N.; Henderson, L.M. The enzymatic conversion of quinolinate to nicotinic acid mononucleotide in mammalian liver (1964), J. Biol. Chem., 239, 1208-1214.
Organisms: Bos taurus
Substrates and products: nicotinate + 5-phospho-alpha-D-ribose 1-diphosphate + ATP + H2O -> beta-nicotinate D-ribonucleotide + diphosphate + ADP + phosphate; pyridine-2,3-dicarboxylate + 5-phospho-alpha-D-ribose 1-diphosphate -> nicotinate D-ribonucleotide + diphosphate + CO2
Cofactors: NAD+ (0.1 mM, 75% inhibition)
Metals and ions: K+ (monovalent cation required, K+, Li+ or NH4+ markedly stimulate); Li+ (monovalent cation required, K+, Li+ or NH4+ markedly stimulate); Mg2+ (maximal activity at 0.1-0.2 mM); Mn2+ (half as effective as Mg2+); NH4+ (monovalent cation required, K+, Li+ or NH4+ markedly stimulate)
Inhibitors (-): Tris
KM: 0.01 mM for nicotinic acid; 0.05 mM for 5-phospho-alpha-D-ribose 1-diphosphate; 0.06 mM for quinolinate
Specific activity: 0.073 µmol/min/mg
Source tissue: liver
pH optimum: 6.2
pH range: 6.4-7.3 (pH 6.4: about 50% of maximal activity, pH 7.3: about 55% of maximal activity)

Taguchi, H.; Iwai, K. Purification and properties of quinolinate phosphoribosyltransferase from the Shiitake mushroom (Lentinus edodes) (1974), J. Nutr. Sci. Vitaminol., 20, 269-281.
Organisms: Lentinula edodes
Substrates and products: pyridine-2,3-dicarboxylate + 5-phospho-alpha-D-ribose 1-diphosphate -> nicotinate D-ribonucleotide + diphosphate + CO2
Metals and ions: Mg2+ (divalent cation required, Km: 0.2 mM)
KM: 0.011 mM for quinolinate; 0.023 mM for 5-phospho-alpha-D-ribose 1-diphosphate
Molecular weight: 160000 Da (gel filtration)
pH optimum: 6.5

Taguchi, H.; Iwai, K. Characteristics of quinolinate phosphoribosyltransferase from the Shiitake mushroom (Lentinus edodes) (1974), J. Nutr. Sci. Vitaminol., 20, 283-291.
Organisms: Lentinula edodes
Substrates and products: pyridine-2,3-dicarboxylate + 5-phospho-alpha-D-ribose 1-diphosphate -> nicotinate D-ribonucleotide + diphosphate + CO2
Inhibitors (-): Al3+; Cl-; Fe2+; Fe3+; Ni2+; NO3-; Zn2+
Temperature optimum: 50 °C

Wagner, R.; Wagner, K.G. Determination of quinolinic acid phosphoribosyltransferase in tobacco (1984), Phytochemistry, 23, 1881-1883.
Organisms: Nicotiana tabacum
Natural substrates and products: enzyme is probably involved in the regulation of nicotine biosynthesis
Substrates and products: pyridine-2,3-dicarboxylate + 5-phospho-alpha-D-ribose 1-diphosphate -> nicotinate D-ribonucleotide + diphosphate + CO2
KM: 0.0051 mM for quinolinate; 0.021 mM for 5-phospho-alpha-D-ribose 1-diphosphate
Source tissue: cell suspension culture; leaf; root; stem
Storage: -20°C, enzyme in treated extract, stable

Iwai, K.; Taguchi, H. Crystallization and properties of quinolinate phosphoribosyltransferase from hog liver (1980), Methods Enzymol., 66, 96-101.
Organisms: Sus scrofa
Reaction and mechanism: beta-nicotinate D-ribonucleotide + diphosphate + CO2 = pyridine-2,3-dicarboxylate + 5-phospho-alpha-D-ribose 1-diphosphate (formation of a ternary complex consisting the enzyme, pyridine-2,3-dicarboxylate and 5-phospho-alpha-D-ribose 1-diphosphate)
Substrates and products: pyridine-2,3-dicarboxylate + 5-phospho-alpha-D-ribose 1-diphosphate -> nicotinate D-ribonucleotide + diphosphate + CO2 (product: i.e. beta-niacin mononucleotide)
Metals and ions: Mg2+ (optimal Mg2+ concentration: 1 mM)
Inhibitors (-): ADP (2 mM, 25% inhibition); ATP (2 mM, 82% inhibition); Cu2+ (1 mM, 87% inhibition); Fe2+ (1 mM, 93% inhibition); Monoiodoacetic acid (5 mM, 50% inhibition); PCMB (0.05 mM, complete inhibition); Phthalic acid (competitive to quinolinate)
Ki: 0.17 mM for Phthalic acid
KM: 0.12 mM for quinolinate; 0.18 mM for 5-phospho-alpha-D-ribose 1-diphosphate
Specific activity: 0.05169 µmol/min/mg
Source tissue: liver
Subunits: x * 33500, SDS-PAGE
Molecular weight: 33500 Da (x * 33500, SDS-PAGE); 202000 Da (equilibrium sedimentation); 210000 Da (gel filtration)
pH optimum: 6.1
pH stability: 5.5-10

Mann, D.F.; Byerrum, R.U. Quinolinic acid phosphoribosyltransferase from castor bean endosperm. I. Purification and characterization (1974), J. Biol. Chem., 249, 6817-6823.
Organisms: Ricinus communis
Substrates and products: pyridine-2,3-dicarboxylate + 5-phospho-alpha-D-ribose 1-diphosphate -> nicotinate D-ribonucleotide + diphosphate + CO2
Inhibitors (-): 2-Hydroxynicotinate (50% at 0.01 M); methyl-3-amidopyridine-2-carboxylate; methyl-3-cyanopyridine 2-carboxylate; NAD+ (19% inhibition at 1 mM, 15% inhibition at 10 mM); Picolinic acid
KM: 0.012 mM for quinolinate; 0.045 mM for 5-phospho-alpha-D-ribose 1-diphosphate
Specific activity: 0.75 µmol/min/mg
Source tissue: endosperm (endosperm of etiolated seedlings); seedling (endosperm of etiolated seedlings)
Subunits: dimer (2 * 35000, SDS-PAGE)
Molecular weight: 35000 Da (2 * 35000, SDS-PAGE); 68000 Da (gel filtration); 72000 Da (sucrose density gradient centrifugation)
pH optimum: 6.5-7.7
Thermal stability: quinolinate at 0.8 mM gives 50% protection against heat inactivation. 22% inhibition in presence of quinolinate; 55 °C (10 min, 48% loss of activity)
Storage: -90°C, stable for several months in 0.05 M potassium phosphate buffer, pH 7.0, 50% sucrose w/v and 0.01 M dithiothreitol

Shibata, K.; Iwai, K. Effect of 5-phosphoribosyl-1-pyrophosphate on crystalline quinolinate phosphoribosyltransferase activities from hog kidney and hog liver (1980), Agric. Biol. Chem., 44, 2785-2791.
Organisms: Sus scrofa
Substrates and products: pyridine-2,3-dicarboxylate + 5-phospho-alpha-D-ribose 1-diphosphate -> nicotinate D-ribonucleotide + diphosphate + CO2
Inhibitors (-): 5-phosphoribosyl-1-diphosphate (inhibition at alkaline pH and at physiological pH, pH 7.4, but not at an acidic pH, competitive for quinolinate. In presence of 30% glycerol, both the kidney and liver enzyme are inhibited, even at acidic pH)
Ki: 0.05 mM for 5-phosphoribosyl-1-diphosphate (enzyme from liver); 0.8 mM for 5-phosphoribosyl-1-diphosphate (enzyme from kidney)
Specific activity: 0.0227-0.0919 µmol/min/mg (enzyme from kidney)
Source tissue: kidney; liver
pH optimum: 5.5 (in presence of 1 mM 5-phospho-alpha-D-ribose 1-diphosphate, enzyme from kidney); 6 (in presence of 1 mM 5-phospho-alpha-D-ribose 1-diphosphate, enzyme from liver); 9 (in presence of 0.4 mM 5-phospho-alpha-D-ribose 1-diphosphate, enzyme from kidney and liver)

Taguchi, H.; Iwai, K. Inhibition of hog liver crystalline quinolinate phosphoribosyltransferase by nucleotides, quinolinate analogues and sulfhydryl reagents (1976), Agric. Biol. Chem., 40, 385-389.
Organisms: Sus scrofa
Natural substrates and products: intermediary enzyme in the de novo NAD biosynthetic pathway
Substrates and products: pyridine-2,3-dicarboxylate + 5-phospho-alpha-D-ribose 1-diphosphate -> nicotinate D-ribonucleotide + diphosphate + CO2
Metals and ions: Mg2+ (absolute requirement. Optimal concentration is 1 mM in absence of ATP and 7 mM in presence of ATP at 5 mM)
Inhibitors (-): ADP (2 mM, 25% inhibition); AMP (2 mM, 7% inhibition); ATP (2 mM, 82% inhibition; inhibition is removed by raising Mg2+ concentrations); CDP (2 mM, 20% inhibition); CTP (2 mM, 77% inhibition); dipicolinic acid (1 mM, 24% inhibition); dithiobis(2-nitrobenzoic acid) (10 mM, 88.7% inhibition); GDP (2 mM, 29% inhibition); GTP (2 mM, 77% inhibition); IDP (2 mM, 29% inhibition); IMP (2 mM, 6% inhibition); isocinchomeric acid (1 mM, 15% inhibition); ITP (2 mM, 81% inhibition); lutidinic acid (1 mM, 17% inhibition); Monoiodoacetic acid (50 mM, 99.8% inhibition); NEM (5 mM, 86% inhibition); PCMB (0.05 mM, complete inhibition); Phthalic acid (competitive to quinolinate); UDP (2 mM, 32% inhibition); UTP (2 mM, 74% inhibition)
Ki: 0.17 mM for Phthalic acid
Source tissue: liver

Musick, W.D.L. Preliminary crystallographic studies on quinolinate phosphoribosyltransferase (1977), J. Mol. Biol., 117, 1101-1107.
Organisms: Sus scrofa
Substrates and products: pyridine-2,3-dicarboxylate + 5-phospho-alpha-D-ribose 1-diphosphate -> nicotinate D-ribonucleotide + diphosphate + CO2
Metals and ions: Mg2+ (absolute requirement); Mn2+ (0.3 mM, can fully replace Mg2+)
Source tissue: liver
Subunits: x * 34200, equilibrium sedimentation in guanidine HCl; x * 33500, SDS-PAGE
Molecular weight: 33500 Da (x * 33500, SDS-PAGE); 34200 Da (x * 34200, equilibrium sedimentation in guanidine HCl); 202000 Da (equilibrium sedimentation); 210000 Da (gel filtration)

Bhatia, R.; calvo, K.C. The sequencing, expression, purification, and steady-state kinetic analysis of quinolinate phosphoribosyl transferase from Escherichia coli (1996), Arch. Biochem. Biophys., 325, 270-278.
Organisms: Escherichia coli
Protein: nadC (P30011)
Reaction and mechanism: beta-nicotinate D-ribonucleotide + diphosphate + CO2 = pyridine-2,3-dicarboxylate + 5-phospho-alpha-D-ribose 1-diphosphate (ordered binding mechanism)
Substrates and products: pyridine-2,3-dicarboxylate + 5-phospho-alpha-D-ribose 1-diphosphate -> nicotinate D-ribonucleotide + diphosphate + CO2
Metals and ions: Mg2+ (required)
Inhibitors (-): D-fructose-1,6-diphosphate (competitive with respect to 5-phosphoribosyl-1-diphosphate and noncompetitive with respect to quinolinate); diphosphate (noncompetitive with respect to both 5-phosphoribosyl-1-diphosphate and quinolinate); nicotinate mononucleotide (competitive with respect to 5-phosphoribosyl-1-diphosphate); Phthalic acid (dead-end inhibitor, competitive with respect to quinolinate, uncompetitive with respect to 5-phosphoribosyl-1-diphosphate)
KM: 0.0064 mM for quinolinate; 0.0156 mM for 5-phospho-alpha-D-ribose 1-diphosphate
Subunits: dimer (2 * 36000, SDS-PAGE)
Molecular weight: 36000 Da (2 * 36000, SDS-PAGE); 70000 Da (gel filtration)
Storage: 4°C, stable for 1 month

Iwai, K.; Shibata, K.; Taguchi, H. Crystalline quinolinate phosphoribosyltransferase from hog liver: the molecular weight and some enzymic properties (1979), Agric. Biol. Chem., 43, 351-355.
Organisms: Sus scrofa
Substrates and products: pyridine-2,3-dicarboxylate + 5-phospho-alpha-D-ribose 1-diphosphate -> nicotinate D-ribonucleotide + diphosphate + CO2
Inhibitors (-): 2-oxoglutarate (1 mM, 60% inhibition); aspartic acid (1 mM, 23% inhibition); Citric acid (1 mM, 95% inhibition); Fumaric acid (1 mM, 72% inhibition); glycerol (inhibition increases as the pH raises); L-Glutamic acid (1 mM, 31% inhibition); L-Malic acid (1 mM, 75% inhibition); Maleic acid (1 mM, 34% inhibition); oxaloacetic acid (1 mM, 56% inhibition); succinic acid (1 mM, 51% inhibition)
Source tissue: liver

Hughes, K.T.; Dessen, A.; Gray, J.P.; Grubmeyer, C. The Salmonella typhimurium nadC gene: sequence determination by use of Mud-P22 and purification of quinolinate phosphoribosyltransferase (1993), J. Bacteriol., 175, 479-486.
Organisms: Salmonella enterica subsp. enterica serovar Typhimurium
Substrates and products: pyridine-2,3-dicarboxylate + 5-phospho-alpha-D-ribose 1-diphosphate -> nicotinate D-ribonucleotide + diphosphate + CO2
KM: 0.0196 mM for quinolinate; 0.02 mM for quinolinate; 0.032 mM for 5-phospho-alpha-D-ribose 1-diphosphate; 0.0322 mM for 5-phospho-alpha-D-ribose 1-diphosphate
Specific activity: 0.9 µmol/min/mg
Subunits: dimer (2 * 35000, SDS-PAGE)
Molecular weight: 35000 Da (2 * 35000, SDS-PAGE); 72000 Da (gel filtration)
Cloning: subcloned into a T7-based expression system

Iwai, K.; Taguchi, H. Purification and crystallization of quinolinate phosphoribosyltransferase from hog liver (1974), Biochem. Biophys. Res. Commun., 56, 884-891.
Organisms: Sus scrofa
Natural substrates and products: intermediary enzyme in the de novo NAD biosynthetic pathway
Substrates and products: pyridine-2,3-dicarboxylate + 5-phospho-alpha-D-ribose 1-diphosphate -> nicotinate D-ribonucleotide + diphosphate + CO2
Specific activity: 0.0517 µmol/min/mg
Subunits: x * 34000, SDS-PAGE; dimer
Molecular weight: 34000 Da (x * 34000, SDS-PAGE); 172000 Da (sedimetation velocity method); 173000 Da (gel filtration)

Taguchi, H.; Iwai, K. The isolation and physicochemical properties of crystalline quinolinate phosphoribosyltransferase from hog liver (1975), Agric. Biol. Chem., 39, 1493-1500.
Organisms: Sus scrofa
Natural substrates and products: intermediary enzyme in the de novo NAD biosynthetic pathway
Substrates and products: pyridine-2,3-dicarboxylate + 5-phospho-alpha-D-ribose 1-diphosphate -> nicotinate D-ribonucleotide + diphosphate + CO2
Specific activity: 0.0517 µmol/min/mg
Source tissue: liver
Subunits: x * 33500, SDS-PAGE
Molecular weight: 33500 Da (x * 33500, SDS-PAGE); 172000 Da (sedimetation velocity method); 173000 Da (gel filtration)

Taguchi, H.; Iwai, K. Properties of the crystalline quinolinate phosphoribosyltransferase from hog liver (1975), Agric. Biol. Chem., 39, 1599-1604.
Organisms: Sus scrofa
Natural substrates and products: intermediary enzyme in the de novo NAD biosynthetic pathway
Substrates and products: pyridine-2,3-dicarboxylate + 5-phospho-alpha-D-ribose 1-diphosphate -> nicotinate D-ribonucleotide + diphosphate + CO2
Metals and ions: Cd2+ (can partially replace Mg2+); Co2+ (can partially replace Mg2+); Mg2+ (divalent cation required, Mg2+ is most effective at 1 mM); Zn2+ (can partially replace Mg2+)
Inhibitors (-): Ag+ (1 mM, complete inhibition); Al3+ (1 mM, 82.8% inhibition); Ba2+ (1 mM, 38.1% inhibition); Ca2+ (1 mM, 34.9% inhibition); Cd2+ (1 mM, 75.5% inhibition); Co2+ (1 mM, 65.2% inhibition); Cr3+ (1 mM, 46.4% inhibition); Cu2+ (1 mM, 86.9% inhibition); Fe2+ (1 mM, 61.5% inhibition); Fe3+ (1 mM, 92.9% inhibition); Hg2+ (1 mM, 99.9% inhibition); Mg2+ (1 mM, 7.7% inhibition); Mn2+ (1 mM, 80.3% inhibition); Ni2+ (1 mM, 76.5% inhibition); Sr2+ (47.6% inhibition); Zn2+ (1 mM, 82.1% inhibition)
KM: 0.12 mM for quinolinate; 0.18 mM for 5-phospho-alpha-D-ribose 1-diphosphate
Source tissue: liver
pH optimum: 6.1
pH range: 5.2-7.8 (half maximal activity at pH 5.2 and pH 7.8)

Okuno, E.; Schwarcz, R. Purification of quinolinic acid phosphoribosyltransferase from rat liver and brain (1985), Biochim. Biophys. Acta, 841, 112-119.
Organisms: Rattus norvegicus
Substrates and products: pyridine-2,3-dicarboxylate + 5-phospho-alpha-D-ribose 1-diphosphate -> nicotinate D-ribonucleotide + diphosphate + CO2
Inhibitors (-): Phthalic acid
Ki: 0.0014 mM for Phthalic acid
KM: 0.012 mM for quinolinate (enzyme from liver and brain); 0.022 mM for 5-phospho-alpha-D-ribose 1-diphosphate (enzyme from liver); 0.023 mM for 5-phospho-alpha-D-ribose 1-diphosphate (enzyme from brain)
Specific activity: 0.01235 µmol/min/mg
Source tissue: brain; liver
Subunits: pentamer (5 * 32000, SDS-PAGE)
Molecular weight: 32000 Da (5 * 32000, SDS-PAGE); 160000 Da (sucrose density gradient centrifugation, gel filtration)
pH optimum: 6.5-7
Thermal stability: 80 °C (3 min, 50% loss of activity)

Okuno, E.; White, R.J.; Schwarcz, R. Quinolinic acid phosphoribosyltransferase: purification and partial characterization from human liver and brain (1988), J. Biochem., 103, 1054-1059.
Organisms: Homo sapiens
Substrates and products: pyridine-2,3-dicarboxylate + 5-phospho-alpha-D-ribose 1-diphosphate => nicotinate D-ribonucleotide + diphosphate + CO2
KM: 0.0056 mM for quinolinate
Specific activity: 0.0133 µmol/min/mg (enzyme from liver); 0.0187 µmol/min/mg (enzyme from brain)
Source tissue: brain; liver
Subunits: pentamer (5 * 34000, SDS-PAGE)
Molecular weight: 34000 Da (5 * 34000, SDS-PAGE); 167000 Da (sucrose density gradient centrifugation); 170000 Da (gel filtration)
pH optimum: 6.5

Shibata, K.; Iwai, K. Isolation and properties of crystalline quinolinate phosphoribosyltransferase from hog kidney (1980), Biochim. Biophys. Acta, 611, 280-288.
Organisms: Sus scrofa
Substrates and products: pyridine-2,3-dicarboxylate + 5-phospho-alpha-D-ribose 1-diphosphate -> nicotinate D-ribonucleotide + diphosphate + CO2
Metals and ions: Mg2+ (absolute requirement for divalent cations. Mg2+ is most effective. Optimal concentrations are 4, 6 and 10 mM for 20, 40 and 100 mM sodium acetate/acetic acid buffer, pH 5.5)
Inhibitors (-): 2-oxoglutarate (1 mM, 55% inhibition); acetic acid (26% inhibition); aspartic acid (1 mM, 37% inhibition); Citric acid (1 mM, 89% inhibition); formic acid (1 mM, 54% inhibition); Fumaric acid (1 mM, 67% inhibition); L-Glutamic acid (1 mM, 41% inhibition); L-Malic acid (1 mM, 67% inhibition); Lactic acid (1 mM, 29% inhibition); Maleic acid (1 mM, 42% inhibition); oxaloacetic acid (1 mM, 59% inhibition); succinic acid (1 mM, 46% inhibition)
KM: 0.04 mM for quinolinate; 0.14 mM for 5-phospho-alpha-D-ribose 1-diphosphate
Specific activity: 0.091 µmol/min/mg
Source tissue: kidney
Post-translational modification: glycoprotein (enzyme contains 1% mannose)
pH optimum: 5.5
pH stability: 3-3.5 (37°C, denatured abruptly); 4.5-9.5 (37°C, 30 min, completely stable)
Storage: 0-4°C, crystalline enzyme is stable for at least 2 years

Iwai, K.; Shibata, K.; Taguchi, H.; Itakura, T. Properties of crystalline quinolinate phosphoribosyltransferase from Alcaligenes eutrophus nov. Subsp. Quinolinicus (1979), Agric. Biol. Chem., 43, 345-350.
Organisms: Cupriavidus necator
Protein: nov. subsp. quinolinicus
Reaction and mechanism: beta-nicotinate D-ribonucleotide + diphosphate + CO2 = pyridine-2,3-dicarboxylate + 5-phospho-alpha-D-ribose 1-diphosphate (formation of a ternary complex comprising the enzyme, quinolinate and 5-phosphoribosyl-1-diphosphate)
Substrates and products: pyridine-2,3-dicarboxylate + 5-phospho-alpha-D-ribose 1-diphosphate -> nicotinate D-ribonucleotide + diphosphate + CO2
Metals and ions: Mg2+ (absolute requirement for a divalent metal ion, Mg2+ is most effective, optimal activity at 1.5 mM); Mn2+ (at 1 mM, 80% of the activation with Mg2+)
Inhibitors (-): H2PO4-
KM: 0.111 mM for 5-phospho-alpha-D-ribose 1-diphosphate; 0.133 mM for quinolinate
Subunits: octamer (8 * 27500, SDS-PAGE)
Molecular weight: 27500 Da (8 * 27500, SDS-PAGE); 210000 Da (gel filtration)
pH optimum: 8.5-9
Temperature optimum: 60 °C

Shibata, K.; Iwai, K. Crystalline quinolinate phosphoribosyltransferase from Alcaligenes eutrophus subsp. quinolinicus: effects of metal ions, phosphorous-compounds, niacin nucleotides and glycerol (1980), Agric. Biol. Chem., 44, 119-123.
Organisms: Cupriavidus necator
Protein: subsp. quinolinicus
Substrates and products: pyridine-2,3-dicarboxylate + 5-phospho-alpha-D-ribose 1-diphosphate -> nicotinate D-ribonucleotide + diphosphate + CO2
Activators (+): glycerol (glycerol markedly activates enzyme activity at pH 6.1 and pH 6.5, inhibition above pH 7.0, inhibition is strongest at pH 9.0)
Inhibitors (-): 5-phosphoribosyl-1-diphosphate; ADP (1 mM, 12% inhibition); ATP (1 mM, 22% inhibition; inhibition is completely recovered by raising Mg2+ concentration); Cd2+; CDP (1 mM, 13% inhibition); Co2+; CTP (1 mM, 30% inhibition); Cu2+; dTDP (1 mM, 14% inhibition); dTTP (1 mM, 29% inhibition); glycerol (glycerol markedly activates enzyme activity at pH 6.1 and 6.5, inhibition above pH 7.0, inhibition is strongest at pH 9.0); GTP (1 mM, 17% inhibition); Hg2+; ITP (1 mM, 24% inhibition); Na4P2O7 (3 mM, complete inhibition); Ni2+; nicotinate mononucleotide (1 mM, 46% inhibition); UTP (1 mM, 19% inhibition); Zn2+
Ki: 0.0838 mM for nicotinate mononucleotide; 0.265 mM for 5-phosphoribosyl-1-diphosphate
KM: 0.051 mM for quinolinic acid (in presence of 30% glycerol); 0.057 mM for 5-phospho-alpha-D-ribose 1-diphosphate; 0.091 mM for quinolinate; 0.128 mM for 5-phospho-alpha-D-ribose 1-diphosphate
kcat: turnover rate is decreased by adding glycerol

Panozzo, C.; Nawara, M.; Suski, C.; Kucharczyka, R.; Skoneczny, M.; Becam, A.M.; Rytka, J.; Herbert, C.J. Aerobic and anaerobic NAD+ metabolism in Saccharomyces cerevisiae (2002), FEBS Lett., 517, 97-102.
Organisms: Saccharomyces cerevisiae
Natural substrates and products: enzyme of the kynurenine pathway
Substrates and products: pyridine-2,3-dicarboxylate + 5-phospho-alpha-D-ribose 1-diphosphate -> nicotinate D-ribonucleotide + diphosphate + CO2

Kim, M.K.; Kim, Y.S.; Rho, S.H.; Im, Y.J.; Lee, J.H.; Kang, G.B.; Eom, S.H. Crystallization and preliminary X-ray crystallographic analysis of quinolinate phosphoribosyltransferase of Helicobacter pylori (2003), Acta Crystallogr. Sect. D, 59, 1265-1266.
Organisms: Helicobacter pylori
Natural substrates and products: key enzyme of NAD+ biosynthesis
Substrates and products: pyridine-2,3-dicarboxylate + 5-phospho-alpha-D-ribose 1-diphosphate -> nicotinate D-ribonucleotide + diphosphate + CO2
Crystal structure: hanging-drop vapor-diffusion method

Chang, H.K.; Zylstra, G.J. Role of quinolinate phosphoribosyltransferase in degradation of phthalate by Burkholderia cepacia DBO1 (1999), J. Bacteriol., 181, 3069-3075.
Organisms: Burkholderia cepacia
Protein: DOB1 and other phthalate-degrading strains have two dissimilar genes for this enzyme, while non-phthalate-degrading strains have only a single gene
Natural substrates and products: the recruitment of this gene for growth on phthalate gives Burkholderia cepacia an advantage over other phthalate-degrading bacteria in the environment
Substrates and products: pyridine-2,3-dicarboxylate + 5-phospho-alpha-D-ribose 1-diphosphate -> nicotinate D-ribonucleotide + diphosphate + CO2
Inhibitors (-): Phthalic acid

Sinclair, S.J.; Murphy, K.J.; Birch, C.D.; Hamill, J.D. Molecular characterization of quinolinate phosphoribosyltransferase (QPRTase) in Nicotiana (2000), Plant Mol. Biol., 44, 603-617.
Organisms: Nicotiana rustica, Nicotiana sylvestris, Nicotiana tabacum
Natural substrates and products: key enzyme in NAD+ biosynthesis, also plays an important role in ensuring nicotinic acid available for the synthesis of defensive pyridine alkaloids [Nicotiana rustica, Nicotiana tabacum, Nicotiana sylvestris]
Substrates and products: pyridine-2,3-dicarboxylate + 5-phospho-alpha-D-ribose 1-diphosphate -> nicotinate D-ribonucleotide + diphosphate + CO2 [Nicotiana rustica, Nicotiana tabacum, Nicotiana sylvestris]
Source tissue: root [Nicotiana sylvestris]; root (transcript level increases markedly 12-24 h after damage to aerial tissue) [Nicotiana rustica, Nicotiana tabacum]
Cloning: expression in Escherichia coli [Nicotiana rustica, Nicotiana tabacum]

Cao, H.; Pietrak, B.L.; Grubmeyer, C. Quinolinate phosphoribosyltransferase: kinetic mechanism for a type II PRTase (2002), Biochemistry, 41, 3520-3528.
Organisms: Salmonella enterica subsp. enterica serovar Typhimurium
Reaction and mechanism: beta-nicotinate D-ribonucleotide + diphosphate + CO2 = pyridine-2,3-dicarboxylate + 5-phospho-alpha-D-ribose 1-diphosphate (predominantly ordered kinetic mechanism in which productive binding of quinolinate precedes that of 5-phospho-alpha-D-ribose 1-diphosphate)
Substrates and products: pyridine-2,3-dicarboxylate + 5-phospho-alpha-D-ribose 1-diphosphate -> nicotinate D-ribonucleotide + diphosphate + CO2
Inhibitors (-): 5-phosphoribosyl-1-diphosphate; nicotinate mononucleotide; Phthalic acid
Ki: 0.044 mM for Phthalate; 0.063 mM for nicotinate mononucleotide; 2.2 mM for 5-phosphoribosyl-1-diphosphate
KM: 0.025 mM for quinolinate; 0.03 mM for 5-phospho-alpha-D-ribose 1-diphosphate

Fukuoka, S.I.; Nyaruhucha, C.M.; Shibata, K. Characterization and functional expression of the cDNA encoding human brain quinolinate phosphoribosyltransferase (1998), Biochim. Biophys. Acta, 1395, 192-201.
Organisms: Homo sapiens
Natural substrates and products: key enzyme in catabolism of quinolinate. Quinolinate acts as a most potent endogenous exitotoxin to neurons. Elevation of quinolinate levels in the brain has been linked to the pathogenesis of neurodegenerative disorders
Substrates and products: pyridine-2,3-dicarboxylate + 5-phospho-alpha-D-ribose 1-diphosphate -> nicotinate D-ribonucleotide + diphosphate + CO2
Source tissue: brain
Cloning: expression in Escherichia coli

Sharma, V.; Grubmeyer, C.; Sacchettini, J.C. Crystal structure of quinolinic acid phosphoribosyltransferase from Mycobacterium tuberculosis: a potential TB drug target (1998), Structure, 6, 1587-1599.
Organisms: Mycobacterium tuberculosis
Natural substrates and products: essential enzyme for the de novo biosynthesis of NAD+
Substrates and products: pyridine-2,3-dicarboxylate + 5-phospho-alpha-D-ribose 1-diphosphate -> nicotinate D-ribonucleotide + diphosphate + CO2
Crystal structure: hangig-drop vapor diffusion method, X-ray crystal structure of the apoenzyme is determined by multiple isomorphous replacement at 2.4 A resolution, complex with quinolinate, phthalate, nicotinate mononucleotideand ternary complex with phthalate and a substrate analog 5-phosphoribosyl-1-(beta-methylene)diphosphate
Cloning: overexpression in Escherichia coli

Eads, J.C.; Ozturk, D.; Wexler, T.B.; Grubmeyer, C.; Sacchettini, J.C. A new function for a common fold: the crystal structure of quinolinic acid phosphoribosyltransferase (1997), Structure, 5, 47-58.
Organisms: Salmonella enterica subsp. enterica serovar Typhimurium
Substrates and products: pyridine-2,3-dicarboxylate + 5-phospho-alpha-D-ribose 1-diphosphate -> nicotinate D-ribonucleotide + diphosphate + CO2
Crystal structure: hanging-drop vapor-diffusion method, determination of crystal structure of the enzyme with bound quinolinate to 2.8 A resolution and with bound nicotinic acid mononucleotide

Zheng, X.Q.; Hayashibe, E.; Ashihara, H. Changes in trigonelline (N-methylnicotinic acid) content and nicotinic acid metabolism during germination of mungbean (Phaseolus aureus) seeds (2005), J. Exp. Bot., 56, 1615-1623.
Organisms: Vigna radiata var. radiata
Protein: i.e. Vigna radiata
Natural substrates and products: pyridine-2,3-dicarboxylate + 5-phospho-alpha-D-ribose 1-diphosphate -> nicotinate D-ribonucleotide + diphosphate + CO2 (synthesis of precursors for trigonelline biosynthesis, feeding experiments, overview)
Substrates and products: pyridine-2,3-dicarboxylate + 5-phospho-alpha-D-ribose 1-diphosphate -> nicotinate D-ribonucleotide + diphosphate + CO2 (direct conversion of quinolinic acid to nicotinic acid mononucleotide)
Metals and ions: Mg2+
Inhibitors (-): nicotinic acid and nicotinamide inhibit growth of roots
Source tissue: cotyledon; embryo (embryonic axes, high enzyme activity); nicotinic acid metabolism and content of trigonelline in different tissues of the seeds and seedlings and during differentiation; seed; seedling
pH optimum: 7.6 (assay at)
Temperature optimum: 30 °C (assay at)
Names used: quinolate phosphoribosyltransferase

Schwarzenbacher, R.; Jaroszewski, L.; Von Delft, F.; Abdubek, P.; Ambing, E.; Biorac, T.; Brinen, L.S.; Canaves, J.M.; Cambell, J.; Chiu, H.J.; et al. Crystal structure of a type II quinolic acid phosphoribosyltransferase (TM1645) from Thermotoga maritima at 2.50 A resolution (2004), Proteins Struct. Funct. Bioinform., 55, 768-771.
Organisms: Thermotoga maritima, Thermotoga maritima MSB8 / DSM 3109 / ATCC 43589
Protein: TM_1645 (Q9X1X8) (gene TM1645) [Thermotoga maritima, Thermotoga maritima MSB8 / DSM 3109 / ATCC 43589]
Natural substrates and products: pyridine-2,3-dicarboxylate + 5-phospho-alpha-D-ribose 1-diphosphate -> nicotinate D-ribonucleotide + diphosphate + CO2 (enzyme provides the de novo source of nicotinate mononucleotide) [Thermotoga maritima, Thermotoga maritima MSB8 / DSM 3109 / ATCC 43589]
Substrates and products: pyridine-2,3-dicarboxylate + 5-phospho-alpha-D-ribose 1-diphosphate -> nicotinate D-ribonucleotide + diphosphate + CO2 [Thermotoga maritima, Thermotoga maritima MSB8 / DSM 3109 / ATCC 43589]
Subunits: x * 30048, crystal structure, residues 1-273 [Thermotoga maritima]
Molecular weight: 30048 Da (x * 30048, crystal structure, residues 1-273) [Thermotoga maritima]
pI: 5.1 (sequence calculation, residues 1-273) [Thermotoga maritima]
Crystal structure: purified recombinant enzyme, hanging drop vapour diffusion method, 10 mg/ml protein, crystallization solution contains 10% PEG 6000, and 0.1 M MES, pH 6.0, X-ray diffraction structure determination and analysis at 2.5 A resolution, molecular replacement, model construction [Thermotoga maritima]
Cloning: gene TM1645, expression of N-terminally His-tagged enzyme in Escherichia coli [Thermotoga maritima]
Purification: recombinant N-terminally His-tagged enzyme from Escherichia coli b nickel affinity chromatography [Thermotoga maritima]
Names used: NadC [Thermotoga maritima]; QAPRTase [Thermotoga maritima]; TM1645 [Thermotoga maritima]; type II quinolic acid phosphoribosyltransferase [Thermotoga maritima]

Wang, K.; Conn, K.; Lazarovits, G. Involvement of quinolinate phosphoribosyl transferase in promotion of potato growth by a Burkholderia strain (2006), Appl. Environ. Microbiol., 72, 760-768.
Organisms: Burkholderia sp., Burkholderia sp. PsJN
Natural substrates and products: pyridine-2,3-dicarboxylate + 5-phospho-alpha-D-ribose 1-diphosphate + H+ -> beta-nicotinate D-ribonucleotide + diphosphate + CO2 (Burkholderia sp. strain PsJN stimulates root growth of potato explants compared to uninoculated controls under gnotobiotic conditions. QAPRTase may play a role in the signal pathway for promotion of plant growth by PsJN) [Burkholderia sp., Burkholderia sp. PsJN]
Cloning: expressed in Escherichia coli as glutathione S-transferase fusion protein [Burkholderia sp.]
Purification: recombinant enzyme [Burkholderia sp.]
Names used: QAPRTase [Burkholderia sp.]

Kim, M.; Im, Y.J.; Lee, J.H.; Eom, S.H. Crystal structure of quinolinic acid phosphoribosyltransferase from Helicobacter pylori (2006), Proteins, 63, 252-255.
Organisms: Helicobacter pylori
Protein: nadC (O25909)
Natural substrates and products: pyridine-2,3-dicarboxylate + 5-phospho-alpha-D-ribose 1-diphosphate -> nicotinate D-ribonucleotide + diphosphate + CO2 (essential enzyme in the NAD+ biosynthetic pathway)
Subunits: hexamer (Hp-QAPRTase forms a hexamer with a - trimer of dimers - configuration)
Crystal structure: crystal structure of Hp-QAPRTase with bound quinolinic acid, nicotinic acid mononucleotide, and phthalic acid. Hp-QAPRTase crystals are grown at 20°C using the hanging drop vapor diffusion method
Names used: Hp-QAPRTase; type II quinolinic acid phosphoribosyltransferase